Data on one enzyme class from the literature (BRENDA) (part 9 of 9)
Reaction: cleavage of Leu-/- bond in angiotensinogen to generate angiotensin I

Application (continued):
- pharmacology (treatment of Watanabe heritable hyperlipidemic rabbits with aliskiren or aliskiren plus valsartan leads to greater increases in plasma nitric oxide concentration in response to intra-aortic acetylcholine infusion than in control. Aliskiren plus valsartan treatment increases acetylcholine-induced nitric oxide by 6.2 nmol/l, which is significantly higher than with either aliskiren or valsartan alone. Vascular superoxide and peroxynitrite levels are both significantly higher in controls and significantly lower in the aliskiren plus valsartan group than in the aliskiren or valsartan group); Oryctolagus cuniculus [Imanishi 2008]

Enzyme: EC 3.4.23.15: renin.
Names used:
- angiotensinogenase; Mus musculus [Ortiz-Capisano 2009, Gonzalez-Villalobos 2010]
- prorenin (proenzyme); Homo sapiens [Yamashita 2016]
- REN; Homo sapiens, Solea senegalensis [Morales-Suarez-Varela 2010, Armesto 2015]
- SVAP; Echis ocellatus [Wilkinson 2017]
- SVAP A1 (isoform); Echis ocellatus [Wilkinson 2017]
- SVAP B1 (isoform); Echis ocellatus [Wilkinson 2017]
- SVAP B2 (isoform); Echis ocellatus [Wilkinson 2017]
- venom aspartic protease; Echis ocellatus [Wilkinson 2017]

References:
[Imanishi 2008] Imanishi, T.; Tsujioka, H.; Ikejima, H.; Kuroi, A.; Takarada, S.; Kitabata, H.; Tanimoto, T.; Muragaki, Y.; Mochizuki, S.; Goto, M.; Yoshida, K.; Akasaka, T. Renin inhibitor aliskiren improves impaired nitric oxide bioavailability and protects against atherosclerotic changes (2008), Hypertension, 52, 563-572.
[Ortiz-Capisano 2009] Ortiz-Capisano, M.C.; Liao, T.D.; Ortiz, P.A.; Beierwaltes, W.H. Calcium-dependent phosphodiesterase 1C inhibits renin release from isolated juxtaglomerular cells (2009), Am. J. Physiol. Regul. Integr. Comp. Physiol., 297, R1469-R1476.
[Gonzalez-Villalobos 2010] Gonzalez-Villalobos, R.A.; Satou, R.; Ohashi, N.; Semprun-Prieto, L.C.; Katsurada, A.; Kim, C.; Upchurch, G.M.; Prieto, M.C.; Kobori, H.; Navar, L.G. Intrarenal mouse renin-angiotensin system during ANG II-induced hypertension and ACE inhibition (2010), Am. J. Physiol. Renal Physiol., 298, F150-F157.
[Morales-Suarez-Varela 2010] Morales-Suarez-Varela, M.M.; Mansego, M.L.; Martin-Escudero, J.C.; Llopis-Gonzalez, A.; Chaves, F.J.; Lopez-Izquierdo, R.; Frutos-Llanes, R.; Vicedo-Cabrera, A.M. How ineffective hypertension control in subjects treated with angiotensin-converting enzyme inhibitors is related to polymorphisms in the renin-angiotensin-aldosterone system (2010), Eur. J. Pharm. Sci., 39, 380-386.
[Yamashita 2016] Yamashita, S.; Shibata, N.; Boku-Ikeda, A.; Abe, E.; Inayama, A.; Yamaguchi, T.; Higuma, A.; Inagaki, K.; Tsuyuzaki, T.; Iwamoto, S.; Ohno, S.; Yokogawa, T.; Nishikawa, K.; Biswas, K.B.; Nabi, A.H.; Nakagawa, T.; Suzuki, F.; Ebihara, A. Escherichia coli-based production of recombinant ovine angiotensinogen and its characterization as a renin substrate (2016), BMC Biotechnol., 16, 33 .
[Armesto 2015] Armesto, P.; Cousin, X.; Salas-Leiton, E.; Asensio, E.; Manchado, M.; Infante, C. Molecular characterization and transcriptional regulation of the renin-angiotensin system genes in Senegalese sole (Solea senegalensis Kaup, 1858) differential gene regulation by salinity (2015), Comp. Biochem. Physiol. A, 184, 6-19 .
[Wilkinson 2017] Wilkinson, M.C.; Nightingale, D.J.H.; Harrison, R.A.; Wagstaff, S.C. Isolation and characterization of renin-like aspartic-proteases from Echis ocellatus venom (2017), Toxicon, 137, 92-94 .